RHEA:59032: (Z)-24-ethylidenelophenol + 2 Fe(II)-[cytochrome b5] + O2 + 2 H(+) = 4alpha-hydroxymethyl-stigmasta-7,24(24(1))-dien-3beta-ol + 2 Fe(III)-[cytochrome b5] + H2O

Left side:
- (Z)-24-ethylidenelophenol: CHEBI:33203; formula C30H50O, charge 0; SMILES C/C=C(/CC[C@@H](C)[C@H]1CC[C@H]2C3=CC[C@H]4[C@H](C)[C@@H](O)CC[C@]4(C)[C@H]3CC[C@]12C)C(C)C
- O2 [dioxygen]: CHEBI:15379; formula O2, charge 0; SMILES O=O
- 2 x Fe(II)-[cytochrome b5]: GENERIC:10438; reactive part Fe(2+) (CHEBI:29033)
- 2 x H(+) [hydron]: CHEBI:15378; formula H, charge 1; SMILES [H+]
Right side:
- 4alpha-hydroxymethyl-stigmasta-7,24(24(1))-dien-3beta-ol [4α-hydroxymethyl-stigmasta-7,24(241)-dien-3β-ol]: CHEBI:142928; formula C30H50O2, charge 0; SMILES C/C=C(/CC[C@@H](C)[C@H]1CC[C@H]2C3=CC[C@H]4[C@H](CO)[C@@H](O)CC[C@]4(C)[C@H]3CC[C@]12C)C(C)C
- H2O [water]: CHEBI:15377; formula H2O, charge 0; SMILES O
- 2 x Fe(III)-[cytochrome b5]: GENERIC:10439; reactive part Fe(3+) (CHEBI:29034)
Reaction SMILES (left to right): [H][C@@]12CC[C@]([H])([C@H](C)CC/C(=C/C)C(C)C)[C@@]1(C)CC[C@@]1([H])/C2=C\C[C@@]2([H])[C@H](C)[C@@H](O)CC[C@]12C.[Fe+2].[Fe+2].O=O.[H+].[H+]>>[H][C@@]12CC[C@]([H])([C@H](C)CC/C(=C/C)C(C)C)[C@@]1(C)CC[C@@]1([H])/C2=C\C[C@@]2([H])[C@H](CO)[C@@H](O)CC[C@]12C.[Fe+3].[Fe+3].[H]O[H]
Status: approved, chemically balanced.
Cross-references: MetaCyc RXN-11935
Comment: RHEA:59032 part of RHEA:59028

Literature: PMID:8505296, PMID:14653780, PMID:21147141
